Relations of Homo sapiens CRYBG3 in Comparative Toxicogenomics Database, through Pathway Commons

CRYBG3 is affected by FR900359 [PMID 37730182]; Lactic Acid [PMID 30851411]; N(alpha)-methyl-L-tryptophan [PMID 31054353]; Resveratrol [PMID 23557933]; all-trans-retinoic acid [PMID 23724009]; aristolochic acid A [PMID 33212167]; butanal [PMID 26079696]; cadmium atom [PMID 35301059]; caffeine [PMID 35688186]; calcitriol [PMID 16002434]; copper(II) sulfate [PMID 19549813]; coumarin [PMID 35688186]; entinostat [PMID 27188386]; folic acid [PMID 21867686]; methyl methanesulfonate [PMID 23649840]; nickel sulfate [PMID 22714537]; paracetamol [PMID 26690555, 33387578]; perfluorooctane-1-sulfonic acid [PMID 27153767]; tris(2-butoxyethyl) phosphate [PMID 29024780]; urethane [PMID 28818685]; valproic acid [PMID 23179753, 25979313, 27188386].